Organism: Psychromonadaceae/Aeromonadales
Source: RegPrecise 3
Regulator type: Transcription factor
Regulation mode: repressor
Genomes: Moritella sp. PE36 (3 genes); Psychromonas sp. CNPT3 (4 genes); Psychromonas ingrahamii 37 (4 genes); Aeromonas hydrophila subsp. hydrophila ATCC 7966 (4 genes); Aeromonas salmonicida subsp. salmonicida A449 (4 genes); Tolumonas auensis DSM 9187 (4 genes)
Most common sites: ACTGAATCGTTTCAGC, GCTGAAACGATTCAGT, GCTGAAACCTTTCAGC, GCTGAAAGGTTTCAGC, AGTGAAACGATTCAGC, GCTGAATCGTTTCACT

Regulated gene orthologs, most conserved first:
- fruR (Fructose operon transcriptional regulator FruR, LacI family): 6 of 6 genomes (PE36_02704, PCNPT3_02230, Ping_3550, AHA_2349, ASA_1938, Tola_0289)
- fruB (Fructose-specific phosphocarrier protein HPr (EC 2.7.1.69) / PTS system, fructose-specific IIA component (EC 2.7.1.69)): 6 of 6 genomes (PE36_02699, PCNPT3_02235, Ping_3551, AHA_2348, ASA_1939, Tola_0288)
- fruK (1-phosphofructokinase (EC 2.7.1.56)): 6 of 6 genomes (PE36_02694, PCNPT3_02240, Ping_3552, AHA_2347, ASA_1940, Tola_0287)
- fruA (PTS system, fructose-specific IIB component (EC 2.7.1.69) / PTS system, fructose-specific IIC component (EC 2.7.1.69)): 5 of 6 genomes (PCNPT3_02245, Ping_3553, AHA_2346, ASA_1941, Tola_0286)

Regulog: FruR - Psychromonadaceae/Aeromonadales
Biological process: Fructose utilization
Effector: Fructose-1-phosphate; Fructose-1,6-diphosphate
Regulator family: LacI
